Pathway: pyridoxal 5'-phosphate biosynthesis
Organism: Saccharolobus islandicus (strain L.S.2.15 / Lassen #1) (Sulfolobus islandicus)

Class: Cofactor biosynthesis

Member: Pyridoxal 5'-phosphate synthase subunit PdxS, gene pdxS (LS215_1667), UniProt C3MQK8, EC 4.3.3.6
  aldehydo-D-ribose 5-phosphate + D-glyceraldehyde 3-phosphate + L-glutamine = pyridoxal 5'-phosphate + L-glutamate + phosphate + 3 H2O + H(+) [RHEA:31507]
  Function: Catalyzes the formation of pyridoxal 5'-phosphate from ribose 5-phosphate (RBP), glyceraldehyde 3-phosphate (G3P) and ammonia. The ammonia is provided by the PdxT subunit. Can also use ribulose 5-phosphate and dihydroxyacetone phosphate as substrates, resulting from enzyme-catalyzed isomerization of RBP and G3P, respectively.
  Evidence for the pathway: by sequence model
Member: Pyridoxal 5'-phosphate synthase subunit PdxT, gene pdxT (LS215_1666), UniProt C3MQK7, EC 4.3.3.6, 3.5.1.2
  aldehydo-D-ribose 5-phosphate + D-glyceraldehyde 3-phosphate + L-glutamine = pyridoxal 5'-phosphate + L-glutamate + phosphate + 3 H2O + H(+) [RHEA:31507]
  L-glutamine + H2O = L-glutamate + NH4(+) [RHEA:15889]
  Function: Catalyzes the hydrolysis of glutamine to glutamate and ammonia as part of the biosynthesis of pyridoxal 5'-phosphate. The resulting ammonia molecule is channeled to the active site of PdxS.
  Evidence for the pathway: by sequence model
